31 reactions in ModelSEED biochemistry, ordered through shared intermediates.

1. L-Inositol + CDPDIACYLGLYCEROL <=> CMP + H+ + L-1-phosphatidyl-inositols
  cytidine diphosphoglyceride-inositol phosphatidyltransferase, rxn17715; EC 2.7.8.11
2. ATP + L-1-phosphatidyl-inositols <=> ADP + H+ + CPD-177
  type III phosphoinositide 3-kinase, rxn16849; EC 2.7.1.137
3. ATP + CPD-177 <=> ADP + H+ + 1-PHOSPHATIDYL-1D-MYO-INOSITOL-35-BISPH
  phosphatidylinositol 3-phosphate 5-kinase, rxn17668; EC 2.7.1.150
4. H2O + 1-PHOSPHATIDYL-1D-MYO-INOSITOL-35-BISPH <=> Phosphate + CPD-177
  RXN-10938.c, rxn21236; EC 3.1.3.-
5. L-Inositol + CDP-1,2-dipalmitoylglycerol <=> CMP + H+ + dipalmitoyl-L-1-phosphatidyl-inositol
  cytidine diphosphoglyceride-inositol phosphatidyltransferase, rxn35671; EC 2.7.8.11
6. ATP + Inositol 1,3,4-trisphosphate <=> ADP + H+ + Inositol 1,3,4,6-tetrakisphosphate
  ATP:1D-myo-inositol-1,3,4-trisphosphate 6-phosphotransferase, rxn02457; EC 2.7.1.159; dG'0 -5.7 +/- 0.4 kcal/mol (eQuilibrator)
7. ATP + Inositol 1,3,4,6-tetrakisphosphate <=> ADP + H+ + Inositol 1,3,4,5,6-pentakisphosphate
  ATP:1D-myo-inositol-1,3,4,6-tetrakisphosphate 5-phosphotransferase, rxn02489; EC 2.7.1.140; dG'0 -7.3 +/- 0.4 kcal/mol (eQuilibrator)
8. ATP + Inositol 1,3,4,5,6-pentakisphosphate => ADP + H+ + Phytate
  ATP:1D-myo-inositol 1,3,4,5,6-pentakisphosphate 2-phosphotransferase, rxn03519; EC 2.7.1.158; dG'0 -8.8 +/- 0.4 kcal/mol (eQuilibrator)
9. ATP + Phytate <=> ADP + 1-Diphosinositol pentakisphosphate
  ATP:1D-myo-inositol-hexakisphosphate phosphotransferase, rxn04039; EC 2.7.4.21
10. ATP + H+ + 1-Diphosinositol pentakisphosphate <=> ADP + 1,5-bisdiphosphoinositol-1D-myo-inositol (2,3,4,6)tetrakisphosphate
  RXN-10974.c, rxn21273; EC 2.7.4.24; dG'0 3.0 +/- 0.7 kcal/mol (eQuilibrator)
11. ATP + H+ + 5-PP-InsP5 <=> ADP + 1,5-bisdiphosphoinositol-1D-myo-inositol (2,3,4,6)tetrakisphosphate
  PP-IP5 kinase, rxn17703; EC 2.7.4.24; dG'0 3.0 +/- 0.7 kcal/mol (eQuilibrator)
12. H2O + Inositol 1,3,4,5-tetrakisphosphate <=> Phosphate + Inositol 1,3,4-trisphosphate
  D-myo-Inositol 1,3,4,5-tetrakisphosphate 5-phosphohydrolase, rxn02458; EC 3.1.3.56; dG'0 -0.6 +/- 0.4 kcal/mol (eQuilibrator)
13. ATP + Ins(1,4,5)P3 <=> ADP + H+ + Inositol 1,3,4,5-tetrakisphosphate
  ATP:1D-myo-inositol-1,4,5-trisphosphate 3-phosphotransferase, rxn02460; EC 2.7.1.127; dG'0 -5.7 +/- 0.4 kcal/mol (eQuilibrator)
14. H2O + Inositol 1,3,4,5-tetrakisphosphate <=> Phosphate + Ins(1,4,5)P3
  D-myo-Inositol 1,3,4,5-tetrakisphosphate 3-phosphohydrolase, rxn02461; EC 3.1.3.62; dG'0 -0.6 +/- 0.4 kcal/mol (eQuilibrator)
15. ATP + Inositol 3,4,5,6-tetrakisphosphate <=> ADP + H+ + Inositol 1,3,4,5,6-pentakisphosphate
  ATP:1D-myo-inositol-3,4,5,6-tetrakisphosphate 1-phosphotransferase, rxn02490; EC 2.7.1.134; dG'0 -7.3 +/- 0.4 kcal/mol (eQuilibrator)
16. H2O + Inositol 1,3,4,5,6-pentakisphosphate <=> Phosphate + Inositol 1,4,5,6-tetrakisphosphate
  RXN-10945.c, rxn21246; EC 3.1.3.-; dG'0 1.0 +/- 0.4 kcal/mol (eQuilibrator)
17. ATP + Inositol 1,4,5,6-tetrakisphosphate <=> ADP + H+ + Inositol 1,3,4,5,6-pentakisphosphate
  ATP:1D-myo-inositol-1,4,5-trisphosphate 6-phosphotransferase, rxn04041; EC 2.7.1.151; dG'0 -7.3 +/- 0.4 kcal/mol (eQuilibrator)
18. H2O + Inositol 1,3,4,5,6-pentakisphosphate <=> Phosphate + Inositol 3,4,5,6-tetrakisphosphate
  myo-inositol (1,3,4,5,6)-pentakisphosphate 1-phosphatase, rxn21256; EC 3.1.3.-; dG'0 1.0 +/- 0.4 kcal/mol (eQuilibrator)
19. ATP + Phytate <=> ADP + 5-PP-InsP5
  ATP:1D-myo-inositol-hexakisphosphate 5-phosphotransferase, rxn13385; EC 2.7.4.21
20. ATP + H+ + 5-PP-InsP5 <=> ADP + 3,5-bisdiphosphoinositol-1D-myo-inositol (2,3,4,6)tetrakisphosphate
  RXN-10979.c, rxn21279; EC 2.7.4.24; dG'0 3.0 +/- 0.7 kcal/mol (eQuilibrator)
21. ATP + H+ + 3-PP-InsP5 <=> ADP + 3,5-bisdiphosphoinositol-1D-myo-inositol (2,3,4,6)tetrakisphosphate
  RXN-10973.c, rxn21271; EC 2.7.4.24; dG'0 3.0 +/- 0.7 kcal/mol (eQuilibrator)
22. ATP + L-1-phosphatidyl-inositols <=> ADP + H+ + CPD-1108
  type II phosphatidylinositol kinase, rxn16850; EC 2.7.1.67
23. ATP + CPD-1108 <=> ADP + H+ + 1-PHOSPHATIDYL-1D-MYO-INOSITOL-34-BISPH
  C2-domain-containing phosphoinositide 3-kinase, rxn17671; EC 2.7.1.154
24. ATP + 1-PHOSPHATIDYL-1D-MYO-INOSITOL-5-PHOSPHA <=> ADP + H+ + PHOSPHATIDYL-MYO-INOSITOL-45-BISPHOSPHA
  ATP:1-phosphatidyl-1D-myo-inositol-5-phosphate 4-phosphotransferase, rxn17666; EC 2.7.1.149
25. ATP + PHOSPHATIDYL-MYO-INOSITOL-45-BISPHOSPHA <=> ADP + H+ + PHOSPHATIDYLINOSITOL-345-TRIPHOSPHATE
  phosphatidylinositol-4,5-bisphosphate 3-kinase, rxn17670; EC 2.7.1.153
26. ATP + CPD-1108 <=> ADP + H+ + PHOSPHATIDYL-MYO-INOSITOL-45-BISPHOSPHA
  1-phosphatidylinositol-4-phosphate 5-kinase, rxn17676; EC 2.7.1.68
27. H2O + PHOSPHATIDYL-MYO-INOSITOL-45-BISPHOSPHA <=> H+ + Ins(1,4,5)P3 + 1,2-Diacyl-sn-glycerol
  RXN-13333.c, rxn17860; EC 3.1.4.11
28. H2O + 1-PHOSPHATIDYL-1D-MYO-INOSITOL-35-BISPH <=> Phosphate + 1-PHOSPHATIDYL-1D-MYO-INOSITOL-5-PHOSPHA
  RXN-10958.c, rxn21260; EC 3.1.3.-, 3.1.3.95
29. ATP + Phytate <=> ADP + 3-PP-InsP5
  RXN-10971.c, rxn21270; EC 2.7.4.21
30. ATP + H+ + Inositol 1,3,4,5,6-pentakisphosphate <=> ADP + DIPHOSPHO-1D-MYO-INOSITOL-TETRAKISPHOSPH
  ATP:1D-myo-inositol-hexakisphosphate 5-phosphotransferase, rxn24025; EC 2.7.4.21; dG'0 3.0 +/- 0.7 kcal/mol (eQuilibrator)
31. H2O + PHOSPHATIDYL-MYO-INOSITOL-45-BISPHOSPHA <=> Phosphate + 1-PHOSPHATIDYL-1D-MYO-INOSITOL-5-PHOSPHA
  type I PtdIns-4,5-P2 4-Ptase, rxn25833; EC 3.1.3.78

The MetaCyc pathway above is superpathway of inositol phosphate compounds.
Classes: Cyclitol Biosynthesis; Sugar Alcohol Biosynthesis; Sugar Derivative Biosynthesis; Phospholipid Biosynthesis; Fatty Acid and Lipid Biosynthesis; Secondary Metabolite Biosynthesis
Contains: 1D-myo-inositol hexakisphosphate biosynthesis II (mammalian); 3-phosphoinositide biosynthesis; D-myo-inositol (1,3,4)-trisphosphate biosynthesis; D-myo-inositol (1,4,5)-trisphosphate biosynthesis; D-myo-inositol (1,4,5,6)-tetrakisphosphate biosynthesis; D-myo-inositol (3,4,5,6)-tetrakisphosphate biosynthesis; D-myo-inositol-5-phosphate metabolism; inositol diphosphates biosynthesis; phosphatidylinositol biosynthesis II (eukaryotes)